# Simplexvirus DNA helicase/primase complex-associated protein
KEGG ortholog K25236
Symbol: UL8

Pathways:
* Viral replication (map03240)

Functional classification:
* KEGG Orthology (KO) > Brite Hierarchies > Viral protein families > Viral proteins
* Viral proteins > dsDNA viruses > Human herpes simplex virus 1/2

References:
* McLean GW et al. The herpes simplex virus type 1 origin-binding protein interacts specifically with the viral UL8 protein. J Gen Virol 75 ( Pt 10):2699-706 (1994) PMID:7931156
